One lipid class (a kind of Ganglioside GA1), from SwissLipids.
SMILES: O[C@H]1[C@H](O[C@@H](O[C@@H]2[C@H]([C@H](O[C@@H]3[C@H](O)[C@H]([C@H](O[C@@H]4[C@H](O[C@@H](OC[C@@H]([C@@H]([C@@H](CCCCCCCCCCCCCC)O)O)NC(=O)*)[C@@H]([C@H]4O)O)CO)O[C@@H]3CO)O)O[C@H](CO)[C@@H]2O)NC(C)=O)[C@@H]([C@H]1O)O)CO

The entry described above is Ganglioside GA1(t18:0).